Organism: Homo sapiens
Source: DisGeNet, disease

Members (4):
- EYA1, SIX1, SIX5, TFAP2A

Category: Branchio-Oculo-Facial Syndrome